PIK3CG
Organism: Homo sapiens
Identifier: P48736
Protein name: Phosphatidylinositol 4,5-bisphosphate 3-kinase catalytic subunit gamma isoform

Regulation collected from pathway and interaction resources:
FOXO3 (Forkhead box protein O3) activates PIK3CG [ACSN, Wang; PMID 10783894, 11094066, 11154281, 11994454, 15509806, 16288288, 17646672, 18644865, 20673124]
IRS1 (Insulin receptor substrate 1) activates PIK3CG [ACSN, SignaLink3, Wang; PMID 10826997, 12175651, 12444011, 12767520, 16931767, 19030972, 21540285, 11943559, 23331499]
HRAS (GTPase HRas) activates PIK3CG [ACSN, HINT, HPRD, InnateDB, SIGNOR, SPIKE, Wang; PMID 9069260, 10922060, 11136978, 21779497, 9727023, 17145710]
ITGB4 (Integrin beta-4) activates PIK3CG [CancerCellMap, NetPath, SIGNOR; PMID 11733063, 12867433, 7721947, 8143784, 9428518]
PIK3CG (Phosphatidylinositol 4,5-bisphosphate 3-kinase catalytic subunit gamma isoform) acts on PIK3CG [HINT, NetPath, PhosphoSite, iPTMnet, phosphoELM; PMID 20562859, 23824069, 12502714, 8596638, 8765021]
PTEN (Phosphatidylinositol 3,4,5-trisphosphate 3-phosphatase and dual-specificity protein phosphatase PTEN) inhibits PIK3CG [ACSN, Wang; PMID 10648629, 12040186, 15584861, 16288286, 17218262]
KRAS (GTPase KRas) activates PIK3CG [HPRD, SIGNOR, SPIKE, Wang; PMID 10542052, 21779497, 9727023, 16189514]
IRS2 (Insulin receptor substrate 2) activates PIK3CG [SIGNOR, SignaLink3, Wang; PMID 12850284, 11943559, 23331499]
PIK3R1 (Phosphatidylinositol 3-kinase regulatory subunit alpha) activates (majority of sources) or inhibits PIK3CG [Cui2007, NetPath, SIGNOR, Wang; PMID 11733063, 8596638, 14665640]
AXL (Tyrosine-protein kinase receptor UFO) activates PIK3CG [SignaLink3; PMID 12470648, 23331499]
CBL (E3 ubiquitin-protein ligase CBL) activates PIK3CG [ACSN, Wang; PMID 10514377, 17635922]
CBLB (E3 ubiquitin-protein ligase CBL-B) activates PIK3CG [ACSN, Wang; PMID 10514377, 17635922]
CBLC (E3 ubiquitin-protein ligase CBL-C) activates PIK3CG [ACSN, Wang; PMID 10514377, 17635922]
CD28 (T-cell-specific surface glycoprotein CD28) activates PIK3CG [HPRD, SIGNOR, Wang; PMID 9915850, 18006698]
EPHA8 (Ephrin type-A receptor 8) activates PIK3CG [HPRD, PhosphoPoint, SPIKE, Wang; PMID 11416136, 16189514]
ERBB3 (Receptor tyrosine-protein kinase erbB-3) activates PIK3CG [ACSN, SIGNOR, Wang; PMID 17496910, 16729043]
ERBB4 (Receptor tyrosine-protein kinase erbB-4) activates PIK3CG [ACSN, SIGNOR, Wang; PMID 17496910, 16729043]
GAB1 (GRB2-associated-binding protein 1) activates PIK3CG [CancerCellMap, HPRD, NetPath, Wang; PMID 8596638, 10871282]
GRAP (GRB2-related adapter protein) activates PIK3CG [SignaLink3; PMID 23331499, 7608146]
GRK2 (G protein-coupled receptor kinase 2) acts on PIK3CG [HINT, HPRD, PhosphoPoint; PMID 12163475, 16094730]
IRS4 (Insulin receptor substrate 4) activates PIK3CG [SignaLink3, Wang; PMID 16933034, 23331499]
KIT (Mast/stem cell growth factor receptor Kit) activates PIK3CG [ACSN, CancerCellMap, HPRD, PhosphoPoint, Wang; PMID 17496910, 7520444]
LTK (Leukocyte tyrosine kinase receptor) activates PIK3CG [SIGNOR, SignaLink3; PMID 9223670, 23331499]
PIK3R2 (Phosphatidylinositol 3-kinase regulatory subunit beta) activates PIK3CG [NetPath, Wang; PMID 11733063, 8596638]
CXCR4 (C-X-C chemokine receptor type 4) activates PIK3CG [InnateDB, Wang; PMID 17998387]
EGFR (Epidermal growth factor receptor) activates PIK3CG [ACSN, Wang; PMID 17496910]
ERBB2 (Receptor tyrosine-protein kinase erbB-2) activates PIK3CG [ACSN, Wang; PMID 17496910]
FGFR1 (Fibroblast growth factor receptor 1) activates PIK3CG [ACSN, Wang; PMID 17496910]
FGFR2 (Fibroblast growth factor receptor 2) activates PIK3CG [ACSN, Wang; PMID 17496910]
FLT1 (Vascular endothelial growth factor receptor 1) activates PIK3CG [ACSN, Wang; PMID 17496910]
FLT3 (Receptor-type tyrosine-protein kinase FLT3) activates PIK3CG [ACSN, Wang; PMID 17496910]
FLT4 (Vascular endothelial growth factor receptor 3) activates PIK3CG [ACSN, Wang; PMID 17496910]
GNGT1 (Guanine nucleotide-binding protein G(T) subunit gamma-T1) activates PIK3CG [SIGNOR, Wang; PMID 12507995]
IGF1R (Insulin-like growth factor 1 receptor) activates PIK3CG [ACSN, Wang; PMID 17496910]
LCK (Tyrosine-protein kinase Lck) activates PIK3CG [InnateDB, Wang; PMID 17998387]
LYN (Tyrosine-protein kinase Lyn) activates PIK3CG [BioGRID, HPRD, InnateDB, PhosphoPoint, Wang; PMID 10318860]
MET (Hepatocyte growth factor receptor) activates PIK3CG [ACSN, Wang; PMID 17496910]
NRAS (GTPase NRas) activates PIK3CG [SIGNOR, Wang; PMID 21779497]
PDGFRA (Platelet-derived growth factor receptor alpha) activates PIK3CG [ACSN, Wang; PMID 17496910]
PDGFRB (Platelet-derived growth factor receptor beta) activates PIK3CG [ACSN, Wang; PMID 17496910]
PIK3AP1 (Phosphoinositide 3-kinase adapter protein 1) activates PIK3CG [SIGNOR, Wang; PMID 22187458]
PIK3CA+PIK3R1 complex activates PIK3CG [SIGNOR; PMID 14665640]
PRKACA (cAMP-dependent protein kinase catalytic subunit alpha) acts on PIK3CG [PhosphoSite, iPTMnet; PMID 21474070]
PRKCB (Protein kinase C beta type) activates PIK3CG [DIP, PhosphoSite, REACH, SIGNOR, Sparser, iPTMnet; PMID 23824069]
PTPN11 (Tyrosine-protein phosphatase non-receptor type 11) inhibits PIK3CG [HPRD, Wang; PMID 10386953]
TNF (Tumor necrosis factor) activates PIK3CG [SIGNOR; PMID 10485710]
ZAP70 (Tyrosine-protein kinase ZAP-70) activates PIK3CG [InnateDB, Wang; PMID 17998387]
Signalling regulators without a cited paper, each activates PIK3CG: AGA, GNAI1 [Cui2007, Wang]; ALK, BDNF, CCL3, CD151, CD19, CD2, CRH, CRK, CRKL, CSF2, CSK, CTF1, CXCL12, CXCL8, EDN1, EFNA5, EPO, FGR, FN1, GAB2, GCG, GNAI2, GNAI3, GNB1, GNB2, GNB3, GNB4, GNB5, GNG10, GNG11, GNG12, GNG13, GNG2, GNG3, GNG4, GNG5, GNG7, GNG8, GNGT2, GRP, HCK, HCST, HGF, ICOS, IFNG, IGF1, IL2, IL4, IL7, INS, INSRR, JAK1, JAK2, JAK3, KDR, MAP2K1, MAP2K2, MRAS, MRGPRX3, MRTFA, NR3C1, PFN1, PGR, PLAU, PSEN1, PTK2, RAC1, RGS16, RRAS, RRAS2, SFTPA2, SRC, SYK, TGFB1, TGFB2, THPO, TWIST1, TYK2, VCAM1 [Wang]
Signalling regulators without a cited paper, each inhibits PIK3CG: PDCD1, PLAUR, PTGS1, PTGS2, RALBP1, SST [Wang]
FOXP3 (Forkhead box protein P3) regulates transcription of PIK3CG [HTRIdb; PMID 20554955]
hsa-miR-126 targets the mRNA of PIK3CG [miRTarBase; PMID 22900072, 23142521, 26659078, 27729613]
hsa-miR-10a-5p targets the mRNA of PIK3CG [miRTarBase; PMID 24522205]
hsa-miR-27a targets the mRNA of PIK3CG [miRTarBase; PMID 24086481]
hsa-miR-29b targets the mRNA of PIK3CG [miRTarBase; PMID 22297492]
hsa-miR-7-5p targets the mRNA of PIK3CG [miRTarBase; PMID 24603851]
Small molecules without a cited paper, each acts on PIK3CG: 104741, 31703, 36314, 387447, 50905713, 5291, 53235510, 56649450, 5978, 657237, 72950888 [CancerDrugsDB]
Phosphorylation at Ser582 by PRKCB [PhosphoSite, REACH, SIGNOR, Sparser; PMID 23824069]
Phosphorylation at Thr1024 by PRKACA [PhosphoSite]
Phosphorylation at Ser1101 by PIK3CG [HPRD, KEA, PhosphoSite, phosphoELM; PMID 12502714]
Binding partners, no direction known: BCR [BioGRID, Lit-BM-17; PMID 7606002, 25241761]; GABARAPL1 [SPIKE; PMID 20562859]; NOTCH1 [HPRD, SPIKE; PMID 14583609, 16713569]; PIK3CA [NetPath, Wang; PMID 11733063, 8596638, 8765021]; PIK3CB [NetPath, Wang; PMID 11733063, 8596638, 8765021]; PIK3CD [NetPath, Wang; PMID 11733063, 8596638, 8765021]; PIK3R5 [HINT, HPRD, Lit-BM-17, SPIKE, Wang; PMID 12507995, 16476736, 10488142, 25241761, 16189514]

Intercellular roles and location: intracellular, plasma membrane, receptor, transmembrane
NetPath pathways: Alpha6 Beta4 Integrin; B cell receptor (BCR); Epidermal growth factor receptor (EGFR); Interleukin-2 (IL-2); Interleukin-5 (IL-5); Prolactin; Thyroid-stimulating hormone (TSH)
SignaLink pathways: Receptor tyrosine kinase; Toll-like receptor